Organism: Gibberella zeae (strain ATCC MYA-4620 / CBS 123657 / FGSC 9075 / NRRL 31084 / PH-1) (Wheat head blight fungus) (Fusarium graminearum)

Sub-pathway: dimethylallyl diphosphate from isopentenyl diphosphate
Step 1 of 1: Isopentenyl-diphosphate delta-isomerase IDI1, gene IDI1, UniProt I1RZ92, EC 5.3.3.2
  isopentenyl diphosphate => dimethylallyl diphosphate [RHEA:23284] PMID:30874562
  Cofactors: Mg(2+)
  Evidence for the pathway: curator inference (PMID:30874562)

Pathway: dimethylallyl diphosphate biosynthesis (isoprenoid biosynthesis) in Gibberella zeae (strain ATCC MYA-4620 / CBS 123657 / FGSC 9075 / NRRL 31084 / PH-1) (Wheat head blight fungus) (Fusarium graminearum).
